N-myristoylation, S-palmitoylation and prenylation of proteins

Organism: Plasmodium falciparum 3D7
Source: Malaria Parasite Metabolic Pathways (MPMP)

Proteins in the map:
- Acetyl-CoA C-acyltransferase: PF3D7_1450900 (acetyl-CoA acetyltransferase, putative)
- Acyl-CoA synthetase: PF3D7_0215000 (acyl-CoA synthetase); PF3D7_0215300 (acyl-CoA synthetase); PF3D7_0301000 (acyl-CoA synthetase); PF3D7_0401900 (acyl-CoA synthetase); PF3D7_0525100 (acyl-CoA synthetase); PF3D7_0619500 (acyl-CoA synthetase); PF3D7_0731600 (acyl-CoA synthetase); PF3D7_1200700 (acyl-CoA synthetase); PF3D7_1238800 (acyl-CoA synthetase); PF3D7_1253400 (acyl-CoA synthetase); PF3D7_1372400 (acyl-CoA synthetase); PF3D7_1479000 (acyl-CoA synthetase)
- Acyl-CoA synthetase: PF3D7_1477900 (acyl-CoA synthetase, pseudogene)
- alpha/beta hydrolase, putative: PF3D7_0823400; PF3D7_1410100
- conserved protein, unknown function: PF3D7_0812800 (zinc finger protein, putative)
- glycylpeptide N-tetradecanoyltransferase: PF3D7_1412800 (peptide N-myristoyltransferase glycylpeptide N-tetradecanoyltransferase)
- palmitoyltransferase: PF3D7_0202900 (palmitoyltransferase, putative); PF3D7_0215900 (palmitoyltransferase, putative); PF3D7_0609800 (palmitoyltransferase, putative); PF3D7_0714300 (palmitoyltransferase, putative); PF3D7_0932500 (palmitoyltransferase, putative); PF3D7_1027900 (palmitoyltransferase, putative); PF3D7_1321400 (palmitoyltransferase, putative)
- palmitoyltransferase: PF3D7_0303400; PF3D7_0528400
- palmitoyltransferase: PF3D7_1115900 (palmitoyltransferase DHHC9)
- palmitoyltransferase: PF3D7_1121000 (palmitoyltransferase DHHC3)
- palmitoyltransferase: PF3D7_1322500 (palmitoyltransferase DHHC5)
- Protein farnesyltransferase: PF3D7_0602500 (geranylgeranyl transferase type-2 subunit beta, putative)
- Protein geranylgeranyltransferase type II: PF3D7_1214400 (ER membrane protein complex subunit 6, putative)
- Protein geranylgeranyltransferase type II: PF3D7_1242600 (protein farnesyltransferase subunit alpha)
- Protein geranylgeranyltransferase type II: PF3D7_1442500 (geranylgeranyl transferase type-2 subunit alpha)

Category: Biochemistry > Post-translational - Single amino acid modification
